Pathway figure: Mettl3 Mediated m6A Methylation Involved in Epithelial-Mesenchymal Transition by Targeting SOCS3/STAT3/SNAI1 in Cigarette Smoking-Induced COPD
Paper: Mettl3 Mediated m6A Methylation Involved in Epithelial-Mesenchymal Transition by Targeting SOCS3/STAT3/SNAI1 in Cigarette Smoking-Induced COPD. Yaping Zhang, et al. Int J Chron Obstruct Pulmon Dis. 2023;18:1007-1017. PMC10239240, F5
Possible Homo sapiens genes, matched automatically to the figure's text: IL6, IL6R, STAT3, SOCS3, CDH1

Caption: Schematic illustration of m6A modification involvement in IL-6/STAT3/SNAI1 pathway and EMT in HBEC exposed to CSE. Inhaled cigarette smoking is primarily targeted at the airway epithelial cells. The activation of IL-6/STAT3/SNAI1 signaling triggers EMT processes in airway epithelial cells. Mettl3 induced by cigarette smoking inhibits the negative regulatory effect of SOCS3 on IL-6/STAT3/SNAI1 signaling, as it reduces the protein expression of SOCS3 through m6A methylation, which contributes to airway remodeling in COPD.
